EC 2.4.2.28: S-methyl-5'-thioadenosine phosphorylase (BRENDA) (part 3 of 7)
Reaction: S-methyl-5'-thioadenosine + phosphate = adenine + S-methyl-5-thio-alpha-D-ribose 1-phosphate

Metals and ions:
- no requirement for metal ion, e.g. Mg2+, Mn2+ or Ca2+; Rattus norvegicus [Pegg 1969, Garbers 1978]
- the enzyme is not dependent on Na+, K+, or Mg2+; Trypanosoma brucei [Vodnala 2016]

Activators (+):
- imidazole buffer is the best buffer, whereas phosphate and HEPES buffers result in enzyme velocities that are only 50-60% of those for imidazole; Arabidopsis thaliana [Siu 2008]
- the enzyme is not dependent on dithiothreitol; Trypanosoma brucei [Vodnala 2016]
- dithiothreitol (other thiols are less effective); Homo sapiens [Zappia 1978]
- dithiothreitol (required); Homo sapiens [Zappia 1978, Della Ragione 1986]
- putrescine (increases activity); Rattus norvegicus [Lee 1993]
- putrescine (no effect); Rattus norvegicus [Garbers 1978]
- SH-group reducing agents (requirement); Rattus norvegicus, Homo sapiens [Lee 1993, Zappia 1978, Della Ragione 1986]
- spermidine (increases activity); Rattus norvegicus [Lee 1993]
- spermine (increases activity); Rattus norvegicus [Lee 1993]

Inhibitors (-):
- MTAP is inactivated in the liver of lipopolysaccharide-challenged mice; Mus musculus [Fernandez-Irigoyen 2008]
- Tris buffer severely inhibits the nucleosidase reactions; Tris buffer severely inhibits the nucleosidase reactions; Arabidopsis thaliana [Siu 2008]
- activity is not affected by alkylating, mercaptide-forming and oxidizing thiol reagents; no inhibition by S-adenosyl-L-methionine; Saccharolobus solfataricus [Cacciapuoti 1994]
- no effect by alkylating, mercaptide-forming or oxidizing thiol reagents; Caldariella acidophila [Carteni'-Farina 1979]
- no inhibition by EDTA, putrescine, cadaverine; Rattus norvegicus [Garbers 1978]
- promotor hypermethylation strongly reduces enzyme expression; Homo sapiens [Behrmann 2003]
- structural comparison of MTA phosphorylase and MTA/AdoHcy nucleosidase explains substrate preferences and identifies regions exploitable for inhibitor design; Homo sapiens [Lee 2004]
- (+/-)-cis-1-[(9-deazaadenin-9-yl)methyl]-4-ethyl-3-hydroxypyrrolidine; Escherichia coli [Longshaw 2010]
- (+/-)-trans-1-[(9-deazaadenin-9-yl)methyl]-3-hydroxy-4-(1H-1,2,3-triazol-4-yl)pyrrolidine; Escherichia coli [Longshaw 2010]
- (+/-)-trans-1-[(9-deazaadenin-9-yl)methyl]-3-hydroxy-4-(penta-3-yl)pyrrolidine; Escherichia coli [Longshaw 2010]
- (+/-)-trans-1-[(9-deazaadenin-9-yl)methyl]-3-hydroxy-4-isobutylpyrrolidine; Escherichia coli [Longshaw 2010]
- (+/-)-trans-1-[(9-deazaadenin-9-yl)methyl]-4-ethyl-3-hydroxypyrrolidine; Escherichia coli [Longshaw 2010]
- (+/-)-trans-1-[(9-deazaadenin-9-yl)methyl]-4-ethynyl-3-hydroxypyrrolidine; Escherichia coli [Longshaw 2010]
- (+/-)-trans-4-(1-benzyl-1H-1,2,3-triazol-4-yl)-1-[(9-deazaadenin-9-yl)methyl]-3-hydroxypyrrolidine; Escherichia coli [Longshaw 2010]
- (+/-)-trans-4-(cyclohexylmethyl)-1-[(9-deaza-adenin-9-yl)methyl]-3-hydroxypyrrolidine; Escherichia coli [Longshaw 2010]
- (+/-)-trans-4-[3-(benzylthio)propyl]-1-[(9-deazaadenin-9-yl)-methyl]-3-hydroxypyrrolidine; Escherichia coli [Longshaw 2010]
- (+/-)-trans-4-allyl-1-[(9-deazaadenin-9-yl)methyl]-3-hydroxypyrrolidine; Escherichia coli [Longshaw 2010]
- (+/-)-trans-4-butyl-1-[(9-deazaadenin-9-yl)methyl]-3-hydroxypyrrolidine; Escherichia coli [Longshaw 2010]
- (+/-)-trans-4-cyclopropyl-1-[(9-deazaadenin-9-yl)methyl]-3-hydroxypyrrolidine; Escherichia coli [Longshaw 2010]
- (1S)-1-(9-deazaadenin-9-yl)-1,4-di-deoxy-1,4-imino-5-methylthio-D-ribitol; Homo sapiens [Singh 2004]
- (1S)-1-(9-deazaadenin-9-yl)-1,4-dideoxy-1,4-imino-5-(1-naphthyl)thio-D-ribitol; Homo sapiens [Evans 2004]
- (1S)-1-(9-deazaadenin-9-yl)-1,4-dideoxy-1,4-imino-5-(3-methylphenyl)thio-D-ribitol; Homo sapiens [Evans 2004]
- (1S)-1-(9-deazaadenin-9-yl)-1,4-dideoxy-1,4-imino-5-(4-methylphenyl)thio-D-ribitol; Homo sapiens [Evans 2004]
- (1S)-1-(9-deazaadenin-9-yl)-1,4-dideoxy-1,4-imino-5-methylthio-D-ribitol; Homo sapiens [Evans 2004]
- (1S)-1-(9-deazaadenin-9-yl)-1,4-dideoxy-1,4-imino-5-O-methyl-D-ribitol; Homo sapiens [Evans 2004]
- (1S)-1-(9-deazaadenin-9-yl)-1,4-dideoxy-1,4-imino-5-phenylthio-D-ribitol; Homo sapiens [Evans 2004]
- (1S)-1-(9-deazaadenin-9-yl)-1,4-dideoxy-5-(2-fluoroethyl)thio-1,4-imino-D-ribitol; Homo sapiens [Evans 2004]
- (1S)-1-(9-deazaadenin-9-yl)-1,4-dideoxy-5-(2-hydroxyethyl)thio-1,4-imino-D-ribitol; Homo sapiens [Evans 2004]
- (1S)-1-(9-deazaadenin-9-yl)-1,4-dideoxy-5-(4-fluorophenyl)thio-1,4-imino-D-ribitol; Homo sapiens [Evans 2004]
- (1S)-1-(9-deazaadenin-9-yl)-1,4-dideoxy-5-ethylthio-1,4-imino-D-ribitol; Homo sapiens [Evans 2004]
- (1S)-1-(9-deazaadenin-9-yl)-1,4-dideoxy-5-n-propylthio-1,4-imino-D-ribitol; Homo sapiens [Evans 2004]
- (1S)-1-(9-deazaadenin-9-yl)-1,4-imino-1,4,5,6,7-penta-deoxy-D-ribo-heptitol; Homo sapiens [Evans 2004]
- (1S)-1-(9-deazaadenin-9-yl)-1,4-imino-1,4,5-trideoxy-D-ribitol; Homo sapiens [Evans 2004]
- (1S)-1-(9-deazaadenin-9-yl)-5-(3-chlorophenyl)thio-1,4-dideoxy-1,4-imino-D-ribitol; Homo sapiens [Evans 2004]
- (1S)-1-(9-deazaadenin-9-yl)-5-(4-chlorophenyl)thio-1,4-dideoxy-1,4-imino-D-ribitol; Homo sapiens [Evans 2004]
- (1S)-1-(9-deazaadenin-9-yl)-5-benzylthio-1,4-dideoxy-1,4-imino-D-ribitol; Homo sapiens [Evans 2004]
- (3R,4R)-1-[(9-deaza-adenin-9-yl)methyl]-3-hydroxy-4-methoxymethylpyrrolidine; Homo sapiens [Evans 2005]
- (3R,4R)-4-(benzyloxymethyl)-1-[(9-deaza-adenin-9-yl)-methyl]-3-hydroxypyrrolidine; Homo sapiens [Evans 2005]
- (3R,4S)-1-[(8-aza-9-deazaadenin-9-yl)methyl]-4-benzylthiomethyl-3-hydroxypyrrolidine hydrochloride; Homo sapiens [Evans 2005]
- (3R,4S)-1-[(9-deaza-adenin-9-yl)methyl]-3-hydroxy-4-(1-propylthiomethyl)pyrrolidine; Homo sapiens [Evans 2005]
- (3R,4S)-1-[(9-deaza-adenin-9-yl)methyl]-3-hydroxy-4-(2-propylthiomethyl)pyrrolidine; Homo sapiens [Evans 2005]
- (3R,4S)-1-[(9-deaza-adenin-9-yl)methyl]-3-hydroxy-4-(4-pyridylthiomethyl)pyrrolidine; Homo sapiens [Evans 2005]
- (3R,4S)-1-[(9-deaza-adenin-9-yl)methyl]-3-hydroxy-4-phenylthiomethylpyrrolidine; Homo sapiens [Evans 2005]
- (3R,4S)-1-[(9-deaza-adenin-9-yl)methyl]-4-(4-fluorophenylthiomethyl)-3-hydroxypyrrolidine; Homo sapiens [Evans 2005]
- (3R,4S)-1-[(9-deaza-adenin-9-yl)methyl]-4-ethylthiomethyl-3-hydroxypyrrolidine; Homo sapiens [Evans 2005]
- (3R,4S)-1-[(9-deazaadenin-9-yl)methyl]-3-hydroxy-4-(1-propyl)pyrrolidine; Homo sapiens [Evans 2005]
- (3R,4S)-1-[(9-deazaadenin-9-yl)methyl]-3-hydroxy-4-(4-chlorophe-nylthiomethyl)pyrrolidine; Homo sapiens [Singh 2004]
- (3R,4S)-1-[(9-deazaadenin-9-yl)methyl]-3-hydroxy-4-(methylthiomethyl)pyrrolidine; Homo sapiens [Singh 2004]
- (3R,4S)-1-[(9-deazaadenin-9-yl)methyl]-3-hydroxy-4-methylthiomethylpyrrolidine; Homo sapiens [Evans 2005]
- (3R,4S)-1-[(9-deazaadenin-9-yl)methyl]-4-ethyl-3-hydroxypyrrolidine; Escherichia coli [Longshaw 2010]
- (3R,4S)-1-[(9-deazaadenin-9yl)methyl]-3-hydroxy-4-(methylthio-methyl) pyrrolidine (treatment of cultured FaDu and Cal27 cells with 0.001 mM (3R,4S)-1-[(9-deazaadenin-9yl)methyl]-3-hydroxy-4-(methylthio-methyl) pyrrolidine and 0.02 mM 5'-methylthioadenosine inhibits MTAP by 96%, increases cellular 5'-methylthioadenosine concentrations, decreases polyamines, and induces apoptosis); Homo sapiens [Basu 2007]
- (3R,4S)-4-(1-butylthiomethyl)-1-[(9-deaza-adenin-9-yl)-methyl]-3-hydroxypyrrolidine; Homo sapiens [Evans 2005]
- (3R,4S)-4-(3-chlorophenylthiomethyl)-1-[(9-deaza-adenin-9-yl)methyl]-3-hydroxypyrrolidine; Homo sapiens [Evans 2005]
- (3R,4S)-4-(4-chlorophenylthiomethyl)-1-[(9-deaza-adenin-9-yl)methyl]-3-hydroxypyrrolidine; Homo sapiens [Evans 2005]
- (3R,4S)-4-benzylthiomethyl-1-[(9-deazaadenin-9-yl)-methyl]-3-hydroxypyrrolidine; Homo sapiens [Evans 2005]
- (3R,4S)-4-butyl-1-[(9-deazaadenin-9-yl)methyl]-3-hydroxypyrrolidine; Escherichia coli [Longshaw 2010]
- (3R,4S)-4-cyclohexylthiomethyl-1-[(9-deaza-adenin-9-yl)methyl]-3-hydroxypyrrolidine; Homo sapiens [Evans 2005]
- 2'-deoxyguanosine; Leishmania donovani [Koszalka 1986]
- 2'-deoxyinosine (weak, competitive); Leishmania donovani [Koszalka 1986]
- 2-bromo-9-(1,3-dihydroxy-2-propoxymethyl)adenine (strong); Mus musculus [Savarese 1990]
- 2-bromo-9-(2-hydroxyethoxymethyl)adenine; Mus musculus [Savarese 1990]
- 2-chloro-9-(1,3-dihydroxy-2-propoxymethyl)adenine (strong); Mus musculus [Savarese 1990]
- 2-chloro-9-(2-hydroxyethoxymethyl)adenine; Mus musculus [Savarese 1990]
- 2-Deoxyribose 1-phosphate; Rattus norvegicus [Garbers 1978]
- 2-iodo-9-(1,3-dihydroxy-2-propoxymethyl)adenine (strong); Mus musculus [Savarese 1990]
- 2-iodo-9-(2-hydroxyethoxymethyl)adenine; Mus musculus [Savarese 1990]
- 4-Cl-PhT-4'-deaza-1'-aza-2'-deoxy-1'-(9-methylene)-immucillin A; Homo sapiens [Guan 2013]
- 5'-(4-chlorophenyl)thio-DADMe-immucillin A; Homo sapiens [Firestone 2017]
- 5'-butylthio-DADMe-immucillin A; Homo sapiens [Firestone 2017]
- 5'-butylthio-DADMe-ImmucillinA (inhibits autoinducer-2 production in enterohemorrhagic strain O157:H7 and MTAN knockout strain. Inhibition of autoinducer-2 production in both strains persists for several generations, and causes reduction in biofilm formation. Strong binding to MTAN, causes no growth defects of O157:H7 and MTAN knockout strain in the presence of up to 0.0005 mM, produces the same phenotype as the MTAN- strain); Escherichia coli [Gutierrez 2009]
- 5'-butylthio-DADMe-ImmucillinA (inhibits quorum sensing induction completely at 0.001 mM); Vibrio harveyi [Gutierrez 2009]
- 5'-Chloroformycin; Homo sapiens [Della Ragione 1996]
- 5'-Deoxy-5'-chloroformycin (competitive); Mus musculus [Savarese 1981]
- 5'-deoxy-5'-methylthiotubercidin; Homo sapiens [White 1982]
- 5'-deoxy-adenosine (and analogues; strong, competitive); Homo sapiens [Fabianowska-Majewska 1994]
- 5'-dimethylthioadenosine (sulfonium salt, noncompetitive); Homo sapiens [Zappia 1978]
- 5'-dimethylthioadenosine (weak); Rattus norvegicus [Ferro 1979]
- 5'-ethylthio-DADMe-ImmucillinA (inhibits quorum sensing induction completely at 0.001 mM); Vibrio harveyi [Gutierrez 2009]
- 5'-ethylthioadenosine; Rattus norvegicus [Ferro 1979]
- 5'-methylthio-DADMe-immucillin A; Mycobacterium tuberculosis, Homo sapiens [Buckoreelall 2012, Firestone 2017]
- 5'-methylthio-DaDMe-Immucillin-A; Homo sapiens [Bistulfi 2016]
- 5'-methylthio-DADMe-ImmucillinA (inhibits autoinducer-2 production in enterohemorrhagic strain O157:H7 and MTAN knockout strain. Causes no growth defects of O157:H7 and MTAN knockout strain in the presence of up to 0.0005 mM); Escherichia coli [Gutierrez 2009]
- 5'-methylthio-DADMe-ImmucillinA (inhibits quorum sensing induction completely at 0.001 mM); Vibrio harveyi [Gutierrez 2009]
- 5'-methylthio-immucillin A; Homo sapiens [Firestone 2017]
- 5'-methylthio-immucillin-adenine (i.e. MT-immucillin-A); Homo sapiens [Parker 2005]
- 5'-methylthiotubercidin; Homo sapiens, Rattus norvegicus [White 1982, Ferro 1979, Della Ragione 1996]
- 5'-methylthiotubercidin (active site of apo-MTAN is more open, and greater conformational changes upon ligand binding in contrast to Arabidopsis MTAN1); Escherichia coli [Siu 2008]
- 5'-methylthiotubercidin (combination of a more occluded active site in its open state and reduced ligand-induced conformational changes in the plant in contrast to Escherichia coli MTAN); Arabidopsis thaliana [Siu 2008]
- 5'-methylthiotubercidin (competitive); Homo sapiens [Zappia 1978]
- 5'-n-Propylthioadenosine; Rattus norvegicus [Ferro 1979]
- 5'-propylthio-DADMe-immucillin A; Homo sapiens [Firestone 2017]
- 5-methylthio-4'-deaza-1'-aza-2'-deoxy-1'-(9-methylene)-immucillin A; Homo sapiens [Guan 2013]
- 5-methylthio-immucillin A; Homo sapiens [Guan 2013]
- 9-(phosphonoalkyl)adenine; Mus musculus [Savarese 1990]
- 9-(phosphonoheptyl)adenine; Mus musculus [Savarese 1990]
- 9-[(1-Hydroxy-3-iodo-2-propoxy)methyl]adenine; Homo sapiens [Savarese 1990]
- 9-[(1-Hydroxy-3-iodo-2-propoxy)methyl]adenine (competitive); Mus musculus [Savarese 1990]
- 9-deazaadenine; Homo sapiens [Guan 2013]
- adenine; Rattus norvegicus, Homo sapiens, Trypanosoma brucei [Garbers 1978, White 1982, Vodnala 2016]
- adenine (competitive; strong); Homo sapiens [Fabianowska-Majewska 1994]
- adenine (strong); Rattus norvegicus [Ferro 1979]
- adenine arabinoside (weak, competitive); Leishmania donovani [Koszalka 1986]
- adenosine (strong, competitive); Homo sapiens [Fabianowska-Majewska 1994]
- calcineurin B-like 3 (inhibits only in the presence of Ca2+, MTAN interacts specifically with calcineurin B-like 3, but not with calcineurin B-like 1 and calcineurin B-like 4. The 91-amino acid region of calcineurin B-like 3 is sufficient for the interaction with MTAN. Calcineurin B-like 3 and MTAN associate with each other in plant cells, they interact in vitro and in vivo, form a complex outside of the nucleus, colocalize mainly at the plasma membrane); Arabidopsis thaliana [Oh 2008]
- dithiothreitol (0.8 M, reduction of thermostability); Pyrococcus furiosus [Cacciapuoti 2003]
- DTNB; Homo sapiens [Della Ragione 1986]
- Formycin A; Arabidopsis thaliana, Escherichia coli [Siu 2008]
- fructose 1-phosphate; Rattus norvegicus [Garbers 1978]
- guanidine hydrochloride (only recombinant enzyme); Saccharolobus solfataricus [Cacciapuoti 1999]
- guanine; Rattus norvegicus [Garbers 1978]
- guanine (weak); Homo sapiens [Fabianowska-Majewska 1994]
- guanosine (weak, competitive); Leishmania donovani [Koszalka 1986]
- hydrogen peroxide (reversible inactivation, 60% decrease of enzymatic activity at 0.5 mM hydrogen peroxide); Homo sapiens, Mus musculus [Fernandez-Irigoyen 2008]
- Inosine (weak, competitive); Leishmania donovani [Koszalka 1986]
- iodoacetamide (no inhibition); Homo sapiens [Della Ragione 1986]
- iodoacetamide (only recombinant enzyme); Saccharolobus solfataricus [Cacciapuoti 1999]
- iodoacetamide (reversal by dithiothreitol); Homo sapiens [Zappia 1978]
- iodoacetate; Homo sapiens [Zappia 1978]
- iodoacetate (incorporation of 12 mol iodoactate per mol of enzyme); Saccharolobus solfataricus [Cacciapuoti 1994]
- iodoacetate (no inhibition); Homo sapiens [Della Ragione 1986]
- iodoacetate (only recombinant enzyme); Saccharolobus solfataricus [Cacciapuoti 1999]
- L-methionine (weak); Rattus norvegicus [Garbers 1978]
- MT-ImmA (i.e. (3R,4S)-1-[(9-deazaadenin-9-yl)methyl]-3-hydroxy-4-methylthiomethylpyrrolidine); Homo sapiens [Evans 2005]
- N-ethylmaleimide (5'-methylthioadenosine partly protects); Homo sapiens [Della Ragione 1986]
- p-chloromercuribenzoic acid; Homo sapiens [Della Ragione 1986]
- p-chloromercuribenzoic acid (strong, partially reversed by dithiothreitol); Homo sapiens [Zappia 1978]
- p-Cl-PhT-DADMe-ImmA; Homo sapiens [Guan 2011]
- proteinase K (recombinant enzyme, 10% remaining activity after 4 h at 37°C, phosphate protects); Saccharolobus solfataricus [Cacciapuoti 2001]
- ribose 1-phosphate; Rattus norvegicus [Garbers 1978]
- S-adenosyl-L-homocysteine (no inhibition); Saccharolobus solfataricus [Cacciapuoti 1994]
- S-adenosyl-L-homocysteine (weak); Rattus norvegicus [Ferro 1979]
- SH-group blocking compounds; Homo sapiens [Della Ragione 1986]
- SH-group blocking compounds (inactivation); Rattus norvegicus [Lee 1993]
- Subtilisin (recombinant enzyme, 24% remaining activity after 4 h at 37°C, phosphate protects); Saccharolobus solfataricus [Cacciapuoti 2001]
- tert-butyl hydroperoxide (0.01 mM); Homo sapiens, Mus musculus [Fernandez-Irigoyen 2008]
- tert-butyl trans-3-hydroxy-4-vinylpyrrolidine-1-carboxylate; Escherichia coli [Longshaw 2010]
- trans-1-[(9-deazaadenin-9-yl)methyl]-3-hydroxy-4-vinylpyrrolidine; Escherichia coli [Longshaw 2010]
- trans-4-cyclopentyl-1-[(9-deazaadenin-9-yl)methyl]-3-hydroxypyrrolidine; Escherichia coli [Longshaw 2010]

Ki:
- 0.0000000034 mM for (3R,4S)-4-butyl-1-[(9-deazaadenin-9-yl)methyl]-3-hydroxypyrrolidine (pH 7.4, 25°C); Escherichia coli [Longshaw 2010]
- 0.000000009 mM for (+/-)-trans-4-butyl-1-[(9-deazaadenin-9-yl)methyl]-3-hydroxypyrrolidine (pH 7.4, 25°C); Escherichia coli [Longshaw 2010]
- 0.00000001 mM for 5'-(4-chlorophenyl)thio-DADMe-immucillin A (pH and temperature not specified in the publication); Homo sapiens [Firestone 2017]
- 0.00000001 mM for 5'-methylthio-immucillin A (pH and temperature not specified in the publication); Homo sapiens [Firestone 2017]
- 0.000000013 mM for trans-4-cyclopentyl-1-[(9-deazaadenin-9-yl)methyl]-3-hydroxypyrrolidine (pH 7.4, 25°C); Escherichia coli [Longshaw 2010]
- 0.00000003 mM for tert-butyl trans-3-hydroxy-4-vinylpyrrolidine-1-carboxylate (pH 7.4, 25°C); Escherichia coli [Longshaw 2010]
- 0.000000047 mM for (+/-)-trans-1-[(9-deazaadenin-9-yl)methyl]-3-hydroxy-4-isobutylpyrrolidine (pH 7.4, 25°C); Escherichia coli [Longshaw 2010]
- 0.000000054 mM for (+/-)-trans-4-[3-(benzylthio)propyl]-1-[(9-deazaadenin-9-yl)-methyl]-3-hydroxypyrrolidine (pH 7.4, 25°C); Escherichia coli [Longshaw 2010]
- 0.000000059 mM for (+/-)-trans-4-(cyclohexylmethyl)-1-[(9-deaza-adenin-9-yl)methyl]-3-hydroxypyrrolidine (pH 7.4, 25°C); Escherichia coli [Longshaw 2010]
- 0.000000063 mM for (+/-)-trans-4-cyclopropyl-1-[(9-deazaadenin-9-yl)methyl]-3-hydroxypyrrolidine (pH 7.4, 25°C); Escherichia coli [Longshaw 2010]
- 0.000000064 mM for (+/-)-trans-4-(1-benzyl-1H-1,2,3-triazol-4-yl)-1-[(9-deazaadenin-9-yl)methyl]-3-hydroxypyrrolidine (pH 7.4, 25°C); Escherichia coli [Longshaw 2010]
- 0.000000086 mM for 5'-methylthio-DADMe-immucillin A (pH and temperature not specified in the publication); Homo sapiens [Firestone 2017]
- 0.00000028 mM for (3R,4S)-4-(1-butylthiomethyl)-1-[(9-deaza-adenin-9-yl)-methyl]-3-hydroxypyrrolidine (pH 7.5, 25°C); Homo sapiens [Evans 2005]
- 0.00000031 mM for (3R,4S)-1-[(9-deazaadenin-9-yl)methyl]-4-ethyl-3-hydroxypyrrolidine (pH 7.4, 25°C); Escherichia coli [Longshaw 2010]
- 0.00000035 mM for (+/-)-trans-4-allyl-1-[(9-deazaadenin-9-yl)methyl]-3-hydroxypyrrolidine (pH 7.4, 25°C); Escherichia coli [Longshaw 2010]
- 0.00000036 mM for (3R,4S)-1-[(9-deazaadenin-9-yl)methyl]-3-hydroxy-4-(methylthiomethyl)pyrrolidine (pH 7.0, 25°C); Homo sapiens [Singh 2004]
- 0.00000039 mM for (+/-)-trans-1-[(9-deazaadenin-9-yl)methyl]-4-ethynyl-3-hydroxypyrrolidine (pH 7.4, 25°C); Escherichia coli [Longshaw 2010]
- 0.000000576 mM for (1S)-1-(9-deazaadenin-9-yl)-5-(4-chlorophenyl)thio-1,4-dideoxy-1,4-imino-D-ribitol (pH 7.4, 25°C); Homo sapiens [Evans 2004]
- 0.00000065 mM for (3R,4S)-1-[(9-deaza-adenin-9-yl)methyl]-4-ethylthiomethyl-3-hydroxypyrrolidine (pH 7.5, 25°C); Homo sapiens [Evans 2005]
- 0.00000065 mM for trans-1-[(9-deazaadenin-9-yl)methyl]-3-hydroxy-4-vinylpyrrolidine (pH 7.4, 25°C); Escherichia coli [Longshaw 2010]
- 0.0000007 mM for (+/-)-trans-1-[(9-deazaadenin-9-yl)methyl]-3-hydroxy-4-(penta-3-yl)pyrrolidine (pH 7.4, 25°C); Escherichia coli [Longshaw 2010]
- 0.00000076 mM for (3R,4S)-4-cyclohexylthiomethyl-1-[(9-deaza-adenin-9-yl)methyl]-3-hydroxypyrrolidine (pH 7.5, 25°C); Homo sapiens [Evans 2005]
- 0.00000081 mM for (3R,4S)-4-(3-chlorophenylthiomethyl)-1-[(9-deaza-adenin-9-yl)methyl]-3-hydroxypyrrolidine (pH 7.5, 25°C); Homo sapiens [Evans 2005]
- 0.00000084 mM for (+/-)-trans-1-[(9-deazaadenin-9-yl)methyl]-4-ethyl-3-hydroxypyrrolidine (pH 7.4, 25°C); Escherichia coli [Longshaw 2010]
- 0.0000009 mM for (3R,4S)-1-[(9-deaza-adenin-9-yl)methyl]-3-hydroxy-4-(2-propylthiomethyl)pyrrolidine (pH 7.5, 25°C); Homo sapiens [Evans 2005]
- 0.0000013 mM for (3R,4S)-1-[(9-deaza-adenin-9-yl)methyl]-3-hydroxy-4-(1-propylthiomethyl)pyrrolidine (pH 7.5, 25°C); Homo sapiens [Evans 2005]
- 0.0000013 mM for (3R,4S)-1-[(9-deazaadenin-9-yl)methyl]-3-hydroxy-4-(methylthiomethyl)pyrrolidine (pH 7.0, 25°C); Homo sapiens [Singh 2004]
- 0.00000139 mM for (1S)-1-(9-deazaadenin-9-yl)-1,4-dideoxy-1,4-imino-5-(3-methylphenyl)thio-D-ribitol (pH 7.4, 25°C); Homo sapiens [Evans 2004]
- 0.0000014 mM for (3R,4S)-4-benzylthiomethyl-1-[(9-deazaadenin-9-yl)-methyl]-3-hydroxypyrrolidine (pH 7.5, 25°C); Homo sapiens [Evans 2005]
- 0.0000015 mM for (3R,4S)-1-[(9-deaza-adenin-9-yl)methyl]-3-hydroxy-4-phenylthiomethylpyrrolidine (pH 7.5, 25°C); Homo sapiens [Evans 2005]
- 0.0000017 mM for (3R,4S)-1-[(9-deazaadenin-9-yl)methyl]-3-hydroxy-4-methylthiomethylpyrrolidine (pH 7.5, 25°C); Homo sapiens [Evans 2005]
- 0.00000175 mM for (3R,4S)-1-[(9-deazaadenin-9-yl)methyl]-3-hydroxy-4-(methylthiomethyl)pyrrolidine (pH 7.0, 25°C); Homo sapiens [Singh 2004]
- 0.0000018 mM for (+/-)-cis-1-[(9-deazaadenin-9-yl)methyl]-4-ethyl-3-hydroxypyrrolidine (pH 7.4, 25°C); Escherichia coli [Longshaw 2010]
- 0.000002 mM for (+/-)-trans-1-[(9-deazaadenin-9-yl)methyl]-3-hydroxy-4-(1H-1,2,3-triazol-4-yl)pyrrolidine (pH 7.4, 25°C); Escherichia coli [Longshaw 2010]
- 0.000002 mM for (3R,4S)-1-[(9-deaza-adenin-9-yl)methyl]-4-(4-fluorophenylthiomethyl)-3-hydroxypyrrolidine (pH 7.5, 25°C); Homo sapiens [Evans 2005]
- 0.000002 mM for (3R,4S)-4-(4-chlorophenylthiomethyl)-1-[(9-deaza-adenin-9-yl)methyl]-3-hydroxypyrrolidine (pH 7.5, 25°C); Homo sapiens [Evans 2005]
- 0.0000036 mM for (1S)-1-(9-deazaadenin-9-yl)-1,4-dideoxy-1,4-imino-5-phenylthio-D-ribitol (pH 7.4, 25°C); Homo sapiens [Evans 2004]
- 0.000004 mM for (1S)-1-(9-deazaadenin-9-yl)-1,4-dideoxy-5-n-propylthio-1,4-imino-D-ribitol (pH 7.4, 25°C); Homo sapiens [Evans 2004]
- 0.0000044 mM for (1S)-1-(9-deazaadenin-9-yl)-1,4-dideoxy-1,4-imino-5-(4-methylphenyl)thio-D-ribitol (pH 7.4, 25°C); Homo sapiens [Evans 2004]
- 0.0000064 mM for (1S)-1-(9-deazaadenin-9-yl)-1,4-dideoxy-5-(4-fluorophenyl)thio-1,4-imino-D-ribitol (pH 7.4, 25°C); Homo sapiens [Evans 2004]
- 0.0000064 mM for (1S)-1-(9-deazaadenin-9-yl)-5-(3-chlorophenyl)thio-1,4-dideoxy-1,4-imino-D-ribitol (pH 7.4, 25°C); Homo sapiens [Evans 2004]
- 0.0000092 mM for (1S)-1-(9-deazaadenin-9-yl)-1,4-dideoxy-5-ethylthio-1,4-imino-D-ribitol (pH 7.4, 25°C); Homo sapiens [Evans 2004]
- 0.000014 mM for (3R,4S)-1-[(9-deaza-adenin-9-yl)methyl]-3-hydroxy-4-(4-pyridylthiomethyl)pyrrolidine (pH 7.5, 25°C); Homo sapiens [Evans 2005]
- 0.00002 mM for (1S)-1-(9-deazaadenin-9-yl)-1,4-dideoxy-5-(2-fluoroethyl)thio-1,4-imino-D-ribitol (pH 7.4, 25°C); Homo sapiens [Evans 2004]
- 0.000022 mM for (3R,4R)-4-(benzyloxymethyl)-1-[(9-deaza-adenin-9-yl)-methyl]-3-hydroxypyrrolidine (pH 7.5, 25°C); Homo sapiens [Evans 2005]
- 0.000026 mM for (1S)-1-(9-deazaadenin-9-yl)-1,4-di-deoxy-1,4-imino-5-methylthio-D-ribitol (pH 7.0, 25°C); Homo sapiens [Singh 2004]
- 0.000026 mM for (1S)-1-(9-deazaadenin-9-yl)-1,4-dideoxy-1,4-imino-5-methylthio-D-ribitol (pH 7.4, 25°C); Homo sapiens [Evans 2004]
- 0.000026 mM for (1S)-1-(9-deazaadenin-9-yl)-5-benzylthio-1,4-dideoxy-1,4-imino-D-ribitol (pH 7.4, 25°C); Homo sapiens [Evans 2004]
- 0.000026 mM for MT-ImmA (pH 7.5, 25°C); Homo sapiens [Evans 2005]
- 0.000044 mM for (1S)-1-(9-deazaadenin-9-yl)-1,4-imino-1,4,5,6,7-penta-deoxy-D-ribo-heptitol (pH 7.4, 25°C); Homo sapiens [Evans 2004]
- 0.000055 mM for (3R,4S)-1-[(8-aza-9-deazaadenin-9-yl)methyl]-4-benzylthiomethyl-3-hydroxypyrrolidine hydrochloride (pH 7.5, 25°C); Homo sapiens [Evans 2005]
- 0.000056 mM for (1S)-1-(9-deazaadenin-9-yl)-1,4-dideoxy-5-(2-hydroxyethyl)thio-1,4-imino-D-ribitol (pH 7.4, 25°C); Homo sapiens [Evans 2004]
- 0.000085 mM for (3R,4R)-1-[(9-deaza-adenin-9-yl)methyl]-3-hydroxy-4-methoxymethylpyrrolidine (pH 7.5, 25°C); Homo sapiens [Evans 2005]
- 0.00009 mM for (1S)-1-(9-deazaadenin-9-yl)-1,4-dideoxy-1,4-imino-5-(1-naphthyl)thio-D-ribitol (pH 7.4, 25°C); Homo sapiens [Evans 2004]
- 0.000134 mM for (1S)-1-(9-deazaadenin-9-yl)-1,4-dideoxy-1,4-imino-5-O-methyl-D-ribitol (pH 7.4, 25°C); Homo sapiens [Evans 2004]
- 0.0002-0.0007 mM for 2-bromo-9-(1,3-dihydroxy-2-propoxymethyl)adenine; Mus musculus [Savarese 1990]
- 0.0002-0.0007 mM for 2-chloro-9-(1,3-dihydroxy-2-propoxymethyl)adenine; Mus musculus [Savarese 1990]
- 0.0002-0.0007 mM for 2-iodo-9-(1,3-dihydroxy-2-propoxymethyl)adenine; Mus musculus [Savarese 1990]
- 0.00072 mM for (1S)-1-(9-deazaadenin-9-yl)-1,4-imino-1,4,5-trideoxy-D-ribitol (pH 7.4, 25°C); Homo sapiens [Evans 2004]
- 0.001-0.01 mM for 2-bromo-9-(2-hydroxyethoxymethyl)adenine; Mus musculus [Savarese 1990]
- 0.001-0.01 mM for 2-chloro-9-(2-hydroxyethoxymethyl)adenine; Mus musculus [Savarese 1990]
- 0.001-0.01 mM for 2-iodo-9-(2-hydroxyethoxymethyl)adenine; Mus musculus [Savarese 1990]
- 0.002 mM for (3R,4S)-1-[(9-deazaadenin-9-yl)methyl]-3-hydroxy-4-(1-propyl)pyrrolidine (above, pH 7.5, 25°C); Homo sapiens [Evans 2005]
- 0.0083 mM for 5'-methylthiotubercidin (at 0.005 mM); Arabidopsis thaliana [Siu 2008]
- 0.015 mM for 9-(phosphonoheptyl)adenine (low phosphate concentration of 3.5 mM); Mus musculus [Savarese 1990]
- 0.031 mM for 5'-methylthiotubercidin; Homo sapiens [White 1982]
- 0.048 mM for Formycin A (at 0.05 mM); Arabidopsis thaliana [Siu 2008]
- 0.172 mM for adenine; Homo sapiens [White 1982]

References:
[Pegg 1969] Pegg, A.E.; Williams-Ashman, H.G. Phosphate-stimulated breakdown of 5'-methylthioadenosine by rat ventral prostate (1969), Biochem. J., 115, 241-247.
[Carteni'-Farina 1979] Carteni'-Farina, M.; Oliva, A.; Romeo, G.; Napolitano, G.; De Rosa, M.; Gambacorta, A.; Zappia, V. 5'-Methylthioadenosine phosphorylase from Caldariella acidophila. Purification and properties (1979), Eur. J. Biochem., 101, 317-324.
[Garbers 1978] Garbers, D.L. Demonstration of 5'-methylthioadenosine phosphorylase activity in various rat tissues. Some properties of the enzyme from rat lung (1978), Biochim. Biophys. Acta, 523, 82-93.
[Lee 1993] Lee, S.H.; Cho, Y.D. Purification and properties of 5'-deoxy-5'methylthioadenosine phosphorylase from rat spleen (1993), Korean Biochem. J., 26, 433-439.
[Savarese 1990] Savarese, T.M.; Harrington, S.; Nakamura, C.; Chen, Z.H.; Kumar, P.; Mikkilineni, A.; Abushanab, E.; Chu, S.H.; Parks, R.E. 5'-Deoxy-5'-methylthioadenosine phosphorylase. V. Acycloadenosine derivatives as inhibitors of the enzyme (1990), Biochem. Pharmacol., 40, 2465-2471.
[Koszalka 1986] Koszalka, G.W.; Krenitsky, T.A. 5'-Methyladenosine (MTA) phosphorylase from promastigotes of Leishmania donovani (1986), Adv. Exp. Med. Biol., 195B, 559-563.
[White 1982] White, M.W.; Vandenbark, A.A.; Barney, C.L.; Ferro, A.J. Structural analogs of 5'-methylthioadenosine as substrates and inhibitors of 5'-methylthioadenosine phosphorylase and as inhibitors of human lymphocyte transformation (1982), Biochem. Pharmacol., 31, 503-507.
[Savarese 1981] Savarese, T.M.; Crabtree, G.W.; Parks, R.E. 5'-Methylthioadenosine phosphorylase. I. Substrate activity of 5'-deoxyadenosine with the enzyme from Sarcoma 180 cells (1981), Biochem. Pharmacol., 30, 189-199.
[Zappia 1978] Zappia, V.; Oliva, A.; Cacciapuoti, G.; Galletti, P.; Mignucci, G.; Carteni-Farina, M. Substrate specificity of 5'-methylthioadenosine phosphorylase from human prostate (1978), Biochem. J., 175, 1043-1050.
[Ferro 1979] Ferro, A.J.; Wrobel, N.C.; Nicolette, J.A. 5-Methylthioribose 1-phosphate: a product of partially purified, rat liver 5'-methylthioadenosine phosphorylase activity (1979), Biochim. Biophys. Acta, 570, 65-73.
[Della Ragione 1986] Della Ragione, F.; Carteni-Farina, M.; Gragnaniello, V.; Schettino, M.I.; Zappia, V. Purification and characterization of 5'-deoxy-5'-methylthioadenosine phosphorylase from human placenta (1986), J. Biol. Chem., 261, 12324-12329.
[Cacciapuoti 1994] Cacciapuoti, G.; Porcelli, M.; Bertoldo, C.; De Rosa, M.; Zappia, V. Purification and characterization of extremely thermophilic and thermostable 5'-methylthioadenosine phosphorylase from the archaeon Sulfolobus solfataricus. Purine nucleoside phosphorylase activity and evidence for intersubunit disulfide bonds (1994), J. Biol. Chem., 269, 24762-24769.
[Fabianowska-Majewska 1994] Fabianowska-Majewska, K.; Duley, J.; Fairbanks, L.; Simmonds, A.; Wasiak, T. Substrate specificity of methylthioadenosine phosphorylase from human liver (1994), Acta Biochim. Pol., 41, 391-395.
[Della Ragione 1996] Della Ragione, F.; Takabayashi, K.; Mastropietro, S.; Mercurio, C.; Oliva, A.; Russo, G.L.; Della Pietra, V.; Borriello, A.; Nobori, T.; et al. Purification and characterization of recombinant human 5'-methylthioadenosine phosphorylase: definite identification coding cDNA (1996), Biochem. Biophys. Res. Commun., 223, 514-519.
[Cacciapuoti 1999] Cacciapuoti, G.; Fusco, S.; Caiazzo, N.; Zappia, V.; Porcelli, M. Heterologous expression of 5'-methylthioadenosine phosphorylase from the archaeon Sulfolobus solfataricus: characterization of the recombinant protein and involvement of disulfide bonds in thermophilicity and thermostability (1999), Protein Expr. Purif., 16, 125-135.
[Cacciapuoti 2001] Cacciapuoti, G.; Servillo, L.; Moretti, M.A.; Porcelli, M. Conformational changes and stabilization induced by phosphate binding to 5'-methylthioadenosine phosphorylase from the thermophilic archaeon Sulfolobus solfataricus (2001), Extremophiles, 5, 295-302.
[Cacciapuoti 2003] Cacciapuoti, G.; Bertoldo, C.; Brio, A.; Zappia, V.; Porcelli, M. Purification and characterization of 5'-methylthioadenosine phosphorylase from the hyperthermophilic archaeon Pyrococcus furiosus. Substrate specificity and primary structure analysis (2003), Extremophiles, 7, 159-168.
[Behrmann 2003] Behrmann, I.; Wallner, S.; Komyod, W.; Heinrich, P.C.; Schuierer, M.; Buettner, R.; Bosserhoff, A.K. Characterization of methylthioadenosin phosphorylase (MTAP) expression in malignant melanoma (2003), Am. J. Pathol., 163, 683-690.
[Lee 2004] Lee, J.E.; Settembre, E.C.; Cornell, K.A.; Riscoe, M.K.; Sufrin, J.R.; Ealick, S.E.; Howell, P.L. Structural comparison of MTA phosphorylase and MTA/AdoHcy nucleosidase explains substrate preferences and identifies regions exploitable for inhibitor design (2004), Biochemistry, 43, 5159-5169.
[Singh 2004] Singh, V.; Shi, W.; Evans, G.B.; Tyler, P.C.; Furneaux, R.H.; Almo, S.C.; Schramm, V.L. Picomolar transition state analogue inhibitors of human 5'-methylthioadenosine phosphorylase and X-ray structure with MT-immucillin-A (2004), Biochemistry, 43, 9-18.
[Evans 2004] Evans, G.B.; Furneaux, R.H.; Schramm, V.L.; Singh, V.; Tyler, P.C. Targeting the polyamine pathway with transition-state analogue inhibitors of 5'-methylthioadenosine phosphorylase (2004), J. Med. Chem., 47, 3275-3281.
[Evans 2005] Evans, G.B.; Furneaux, R.H.; Lenz, D.H.; Painter, G.F.; Schramm, V.L.; Singh, V.; Tyler, P.C. Second generation transition state analogue inhibitors of human 5-methylthioadenosine phosphorylase (2005), J. Med. Chem., 48, 4679-4689.
[Parker 2005] Parker, W.B.; Allan, P.W.; Ealick, S.E.; Sorscher, E.J.; Hassan, A.E.; Silamkoti, A.V.; Fowler, A.T.; Waud, W.R.; Secrist, J.A. Design and evaluation of 5-modified nucleoside analogs as prodrugs for an E. coli purine nucleoside phosphorylase mutant (2005), Nucleosides Nucleotides Nucleic Acids, 24, 387-392.
[Siu 2008] Siu, K.K.; Lee, J.E.; Sufrin, J.R.; Moffatt, B.A.; McMillan, M.; Cornell, K.A.; Isom, C.; Howell, P.L. Molecular determinants of substrate specificity in plant 5-methylthioadenosine nucleosidases (2008), J. Mol. Biol., 378, 112-128.
[Fernandez-Irigoyen 2008] Fernandez-Irigoyen, J.; Santamaria, M.; Sanchez-Quiles, V.; Latasa, M.U.; Santamaria, E.; Munoz, J.; Sanchez Del Pino, M.M.; Valero, M.L.; Prieto, J.; Avila, M.A.; Corrales, F.J. Redox regulation of methylthioadenosine phosphorylase in liver cells: molecular mechanism and functional implications (2008), Biochem. J., 411, 457-465.
[Basu 2007] Basu, I.; Cordovano, G.; Das, I.; Belbin, T.J.; Guha, C.; Schramm, V.L. A transition state analogue of 5-methylthioadenosine phosphorylase induces apoptosis in head and neck cancers (2007), J. Biol. Chem., 282, 21477-21486.
[Gutierrez 2009] Gutierrez, J.A.; Crowder, T.; Rinaldo-Matthis, A.; Ho, M.C.; Almo, S.C.; Schramm, V.L. Transition state analogs of 5'-methylthioadenosine nucleosidase disrupt quorum sensing (2009), Nat. Chem. Biol., 5, 251-257.
[Oh 2008] Oh, S.I.; Park, J.; Yoon, S.; Kim, Y.; Park, S.; Ryu, M.; Nam, M.J.; Ok, S.H.; Kim, J.K.; Shin, J.S.; Kim, K.N. The Arabidopsis calcium sensor calcineurin B-like 3 inhibits the 5'-methylthioadenosine nucleosidase in a calcium-dependent manner (2008), Plant Physiol., 148, 1883-1896.
[Longshaw 2010] Longshaw, A.I.; Adanitsch, F.; Gutierrez, J.A.; Evans, G.B.; Tyler, P.C.; Schramm, V.L. Design and synthesis of potent sulfur-free transition state analogue inhibitors of 5'-methylthioadenosine nucleosidase and 5'-methylthioadenosine phosphorylase (2010), J. Med. Chem., 53, 6730-6746.
[Guan 2011] Guan, R.; Ho, M.C.; Brenowitz, M.; Tyler, P.C.; Evans, G.B.; Almo, S.C.; Schramm, V.L. Entropy-driven binding of picomolar transition state analogue inhibitors to human 5-methylthioadenosine phosphorylase (2011), Biochemistry, 50, 10408-10417.
[Buckoreelall 2012] Buckoreelall, K.; Sun, Y.; Hobrath, J.V.; Wilson, L.; Parker, W.B. Identification of Rv0535 as methylthioadenosine phosphorylase from Mycobacterium tuberculosis (2012), Tuberculosis, 92, 139-147.
[Guan 2013] Guan, R.; Tyler, P.C.; Evans, G.B.; Schramm, V.L. Thermodynamic analysis of transition-state features in picomolar inhibitors of human 5'-methylthioadenosine phosphorylase (2013), Biochemistry, 52, 8313-8322.
[Vodnala 2016] Vodnala, M.; Ranjbarian, F.; Pavlova, A.; de Koning, H.P.; Hofer, A. Trypanosoma brucei methylthioadenosine phosphorylase protects the parasite from the antitrypanosomal effect of deoxyadenosine: implications for the pharmacology of adenosine antimetabolites (2016), J. Biol. Chem., 291, 11717-11726.
[Bistulfi 2016] Bistulfi, G.; Affronti, H.C.; Foster, B.A.; Karasik, E.; Gillard, B.; Morrison, C.; Mohler, J.; Phillips, J.G.; Smiraglia, D.J. The essential role of methylthioadenosine phosphorylase in prostate cancer (2016), Oncotarget, 7, 14380-14393.
[Firestone 2017] Firestone, R.S.; Cameron, S.A.; Karp, J.M.; Arcus, V.L.; Schramm, V.L. Heat capacity changes for transition-state analogue binding and catalysis with human 5'-methylthioadenosine phosphorylase (2017), ACS Chem. Biol., 12, 464-473 .